Pathway figure: Tryptophan-dependent biosynthetic pathway of IAA in plants and of melatonin in mammals
Paper: The Physiological Function of Melatonin in Plants. Marino B Arnao, et al. Plant Signal Behav. 2006 May-Jun;1(3):89-95. PMC2635004, F1
Possible Homo sapiens genes, matched automatically to the figure's text: COCH

Caption: Tryptophan-dependent biosynthetic pathway of IAA in plants and of melatonin in mammals. The enzymes for the respective steps are: 1, Tryptophan 5-hydroxylase (EC 1.14.16.4); 2, Tryptophan decarboxylase (EC 4.1.1.28); 3, Serotonin N-acetyltransferase (EC 2.3.1.87); 4, Hydroxyindole O-methyltransferase (EC 2.1.1.4); 5, Cytochrome P450 hydroxylase (CYP79 family); 6, Tryptophan aminotransferase (EC 2.6.1.27); 7, Myrosinase (EC 3.2.1.147); 8, Indolepyruvate decarboxylase (EC 4.1.1.74); 9, Monoamine oxidase (EC 1.4.3.4); 10, Indoleacetaldehyde oxidase (EC 1.2.3.7) and 11, Nitrilase (EC 3.5.5.1).
